Phentermine hydrochloride (USP)
KEGG drug D05459
Also called: Adipex-p (TN); Fastin (TN)

Properties:
Formula: C10H15N. HCl
Exact mass: 185.0971
Mol weight: 185.69

Efficacy:
Appetite suppressant (systemic)

Targets:
SLC6A2 (NAT1)
SLC6A3 (DAT1)
SLC6A4 (HTT)
MAO

Pathways of the targets:
Synaptic vesicle cycle (hsa04721)
Serotonergic synapse (hsa04726)
Dopaminergic synapse (hsa04728)

Class:
Gastrointestinal agent
DG01705  Anoretic
DG01704  Phenethylamine anorexic

Products:
LOMAIRA (A-S Medication Solutions), LOMAIRA (Calvin Scott &), LOMAIRA (KVK-TECH), PHENTERMINE (Aurolife Pharma), PHENTERMINE (Calvin Scott &), PHENTERMINE HCL (Calvin Scott &), PHENTERMINE HCL C-IV (Direct_Rx), PHENTERMINE HCL C-IV (Direct_Rx), PHENTERMINE HYDROCHLORIDE (A-S Medication Solutions), PHENTERMINE HYDROCHLORIDE (A-S Medication Solutions), PHENTERMINE HYDROCHLORIDE (A-S Medication Solutions), PHENTERMINE HYDROCHLORIDE (A-S Medication Solutions), PHENTERMINE HYDROCHLORIDE (A-S Medication Solutions), PHENTERMINE HYDROCHLORIDE (A-S Medication Solutions), PHENTERMINE HYDROCHLORIDE (A-S Medication Solutions), PHENTERMINE HYDROCHLORIDE (Asclemed USA), PHENTERMINE HYDROCHLORIDE (Asclemed USA), PHENTERMINE HYDROCHLORIDE (Aurolife Pharma LLC), PHENTERMINE HYDROCHLORIDE (Bryant Ranch Prepack), PHENTERMINE HYDROCHLORIDE (Bryant Ranch Prepack), PHENTERMINE HYDROCHLORIDE (Bryant Ranch Prepack), PHENTERMINE HYDROCHLORIDE (Bryant Ranch Prepack), PHENTERMINE HYDROCHLORIDE (Bryant Ranch Prepack), PHENTERMINE HYDROCHLORIDE (Bryant Ranch Prepack), PHENTERMINE HYDROCHLORIDE (Bryant Ranch Prepack), PHENTERMINE HYDROCHLORIDE (Bryant Ranch Prepack), PHENTERMINE HYDROCHLORIDE (Bryant Ranch Prepack), PHENTERMINE HYDROCHLORIDE (Bryant Ranch Prepack), PHENTERMINE HYDROCHLORIDE (Bryant Ranch Prepack), PHENTERMINE HYDROCHLORIDE (Bryant Ranch Prepack), PHENTERMINE HYDROCHLORIDE (Bryant Ranch Prepack), PHENTERMINE HYDROCHLORIDE (Bryant Ranch Prepack), PHENTERMINE HYDROCHLORIDE (Bryant Ranch Prepack), PHENTERMINE HYDROCHLORIDE (Bryant Ranch Prepack), PHENTERMINE HYDROCHLORIDE (Bryant Ranch Prepack), PHENTERMINE HYDROCHLORIDE (Bryant Ranch Prepack), PHENTERMINE HYDROCHLORIDE (Bryant Ranch Prepack), PHENTERMINE HYDROCHLORIDE (Bryant Ranch Prepack), PHENTERMINE HYDROCHLORIDE (Bryant Ranch Prepack), PHENTERMINE HYDROCHLORIDE (Bryant Ranch Prepack), PHENTERMINE HYDROCHLORIDE (Bryant Ranch Prepack), PHENTERMINE HYDROCHLORIDE (Bryant Ranch Prepack), PHENTERMINE HYDROCHLORIDE (Bryant Ranch Prepack), PHENTERMINE HYDROCHLORIDE (Bryant Ranch Prepack), PHENTERMINE HYDROCHLORIDE (Bryant Ranch Prepack), PHENTERMINE HYDROCHLORIDE (Bryant Ranch Prepack), PHENTERMINE HYDROCHLORIDE (Bryant Ranch Prepack), PHENTERMINE HYDROCHLORIDE (Bryant Ranch Prepack), PHENTERMINE HYDROCHLORIDE (Bryant Ranch Prepack), PHENTERMINE HYDROCHLORIDE (Bryant Ranch Prepack), PHENTERMINE HYDROCHLORIDE (Bryant Ranch Prepack), PHENTERMINE HYDROCHLORIDE (Bryant Ranch Prepack), PHENTERMINE HYDROCHLORIDE (Bryant Ranch Prepack), PHENTERMINE HYDROCHLORIDE (Bryant Ranch Prepack), PHENTERMINE HYDROCHLORIDE (Bryant Ranch Prepack), PHENTERMINE HYDROCHLORIDE (Bryant Ranch Prepack), PHENTERMINE HYDROCHLORIDE (Bryant Ranch Prepack), PHENTERMINE HYDROCHLORIDE (Bryant Ranch Prepack), PHENTERMINE HYDROCHLORIDE (Calvin Scott &), PHENTERMINE HYDROCHLORIDE (Calvin Scott &), PHENTERMINE HYDROCHLORIDE (Calvin Scott &), PHENTERMINE HYDROCHLORIDE (Calvin Scott &), PHENTERMINE HYDROCHLORIDE (Calvin Scott &), PHENTERMINE HYDROCHLORIDE (Calvin Scott &), PHENTERMINE HYDROCHLORIDE (Calvin Scott &), PHENTERMINE HYDROCHLORIDE (Chartwell RX), PHENTERMINE HYDROCHLORIDE (DIRECT RX), PHENTERMINE HYDROCHLORIDE (DirectRx), PHENTERMINE HYDROCHLORIDE (DirectRx), PHENTERMINE HYDROCHLORIDE (Elite Laboratories), PHENTERMINE HYDROCHLORIDE (Epic Pharma), PHENTERMINE HYDROCHLORIDE (KVK-TECH), PHENTERMINE HYDROCHLORIDE (KVK-TECH), PHENTERMINE HYDROCHLORIDE (KVK-Tech), PHENTERMINE HYDROCHLORIDE (Martek Pharmacal), PHENTERMINE HYDROCHLORIDE (Martek Pharmacal), PHENTERMINE HYDROCHLORIDE (Martek Pharmacal), PHENTERMINE HYDROCHLORIDE (Martek Pharmacal), PHENTERMINE HYDROCHLORIDE (Martek Pharmacal), PHENTERMINE HYDROCHLORIDE (Northwind Pharmaceuticals), PHENTERMINE HYDROCHLORIDE (NuCare Pharmaceuticals), PHENTERMINE HYDROCHLORIDE (NuCare Pharmaceuticals), PHENTERMINE HYDROCHLORIDE (NuCare Pharmaceuticals), PHENTERMINE HYDROCHLORIDE (NuCare Pharmaceuticals), PHENTERMINE HYDROCHLORIDE (NuCare Pharmaceuticals), PHENTERMINE HYDROCHLORIDE (NuCare Pharmaceuticals), PHENTERMINE HYDROCHLORIDE (PD-Rx Pharmaceuticals), PHENTERMINE HYDROCHLORIDE (PD-Rx Pharmaceuticals), PHENTERMINE HYDROCHLORIDE (PD-Rx Pharmaceuticals), PHENTERMINE HYDROCHLORIDE (PD-Rx Pharmaceuticals), PHENTERMINE HYDROCHLORIDE (PD-Rx Pharmaceuticals), PHENTERMINE HYDROCHLORIDE (PD-Rx Pharmaceuticals), PHENTERMINE HYDROCHLORIDE (PD-Rx Pharmaceuticals), PHENTERMINE HYDROCHLORIDE (PD-Rx Pharmaceuticals), PHENTERMINE HYDROCHLORIDE (PD-Rx Pharmaceuticals), PHENTERMINE HYDROCHLORIDE (PD-Rx Pharmaceuticals), PHENTERMINE HYDROCHLORIDE (PD-Rx Pharmaceuticals), PHENTERMINE HYDROCHLORIDE (PD-Rx Pharmaceuticals), PHENTERMINE HYDROCHLORIDE (POLYGEN PHARMACEUTICALS), PHENTERMINE HYDROCHLORIDE (Precision Dose), PHENTERMINE HYDROCHLORIDE (Precision Dose), PHENTERMINE HYDROCHLORIDE (Preferred Pharmaceuticals), PHENTERMINE HYDROCHLORIDE (Preferred Pharmaceuticals), PHENTERMINE HYDROCHLORIDE (Preferred Pharmaceuticals), PHENTERMINE HYDROCHLORIDE (Proficient Rx LP), PHENTERMINE HYDROCHLORIDE (Proficient Rx LP), PHENTERMINE HYDROCHLORIDE (Proficient Rx LP), PHENTERMINE HYDROCHLORIDE (Proficient Rx LP), PHENTERMINE HYDROCHLORIDE (Proficient Rx LP), PHENTERMINE HYDROCHLORIDE (Proficient Rx LP), PHENTERMINE HYDROCHLORIDE (Proficient Rx LP), PHENTERMINE HYDROCHLORIDE (SUNRISE PHARMACEUTICAL), PHENTERMINE HYDROCHLORIDE (SUNRISE PHARMACEUTICAL), PHENTERMINE HYDROCHLORIDE (Solco Healthcare U.S.), PHENTERMINE HYDROCHLORIDE (Sun Pharmaceutical Industries), PHENTERMINE HYDROCHLORIDE (TAGI Pharma)

Classification:
Anatomical Therapeutic Chemical (ATC) classification > A ALIMENTARY TRACT AND METABOLISM > A08 ANTIOBESITY PREPARATIONS, EXCL. DIET PRODUCTS > A08A ANTIOBESITY PREPARATIONS, EXCL. DIET PRODUCTS > A08AA Centrally acting antiobesity products > A08AA01 Phentermine
USP drug classification > Anti-Obesity Agents > Phentermine
Drug groups > Gastrointestinal agent > DG01705  Anoretic > DG01704  Phenethylamine anorexic > DG00102  Phentermine
Target-based classification of drugs > Transporters > Solute carrier family > SLC6 > SLC6A2 (NAT1)
Target-based classification of drugs > Transporters > Solute carrier family > SLC6 > SLC6A3 (DAT1)
Target-based classification of drugs > Transporters > Solute carrier family > SLC6 > SLC6A4 (HTT)
Target-based classification of drugs > Enzymes > Oxidoreductases (EC1) > Amine oxidases > MAO

Comment:
Amphetamine analog
ATC code: A08AA01
Chemical structure group: DG00102
Product (DG00102): D05459<US>
Product (mixture): D11710<US>

Cross-references:
CAS: 1197-21-3
PubChem: 47207128
ChEBI: 50506
LigandBox: D05459
J-GLOBAL: J349.683J
